Ethinylestradiol and norethisterone
KEGG drug D04483
Also called: Norethindrone and ethinyl estradiol; Synphase T28 (TN)

## Properties
Component: Ethinylestradiol, (Norethisterone | Norethindrone acetate)

## Efficacy
Contraceptive, Menstruation disorder agent

## Metabolism
Enzyme: CYP3A4

## Class
Metabolizing enzyme substrate
DG01633  CYP3A/CYP3A4 substrate
DG02913  CYP3A4 substrate

## Products
ALYACEN 1/35 (A-S Medication Solutions), ALYACEN 1/35 (Proficient Rx LP), ARANELLE (Teva Pharmaceuticals USA), AUROVELA 1.5/30 (Aurobindo Pharma Limited), AUROVELA 1/20 (Aurobindo Pharma Limited), AUROVELA 24 FE (Aurobindo Pharma Limited), AUROVELA FE (Aurobindo Pharma Limited), AUROVELA FE 1/20 (Aurobindo Pharma Limited), BALZIVA (Teva Pharmaceuticals USA), BLISOVI 24 FE (Lupin Pharmaceuticals), BLISOVI FE 1.5/30 (Lupin Pharmaceuticals), BLISOVI FE 1.5/30 (Lupin Pharmaceuticals), BLISOVI FE 1/20 (Lupin Pharmaceuticals), BRIELLYN (Glenmark Pharmaceuticals), CHARLOTTE 24FE (Glenmark Pharmaceuticals), CYONANZ (Aurobindo Pharma Limited), DASETTA 1/35 (Northstar Rx LLC), DASETTA 7/7/7 (Northstar Rx LLC), FEIRZA 1.5/30 TM (Xiromed LLC), FEIRZA 1/20 (Xiromed LLC), FINZALA (Teva Pharmaceuticals USA), FYAVOLV (Lupin Pharmaceuticals), GALBRIELA (Xiromed), GEMMILY (Xiromed), HAILEY 1.5/30 (Glenmark Pharmaceuticals), HAILEY 24 FE (Glenmark Pharmaceuticals), HAILEY FE 1.5/30 (Glenmark Pharmaceuticals), HAILEY FE 1/20 (Glenmark Pharmaceuticals), JINTELI (Teva Pharmaceuticals USA), JUNEL (A-S Medication Solutions), JUNEL (Bryant Ranch Prepack), JUNEL (PD-Rx Pharmaceuticals), JUNEL (Proficient Rx LP), JUNEL (Teva Pharmaceuticals USA), JUNEL FE (Direct_Rx), JUNEL FE (Teva Pharmaceuticals USA), JUNEL FE 1.5/30 (Proficient Rx LP), JUNEL FE 1/20 (Preferred Pharmaceuticals), JUNEL FE 28 DAY (A-S Medication Solutions), KAITLIB FE (Lupin Pharmaceuticals), LARIN 1.5/30 (Northstar Rx LLC), LARIN 1/20 (Northstar Rx LLC), LARIN 24 FE (Northstar Rx LLC), LARIN FE 1.5/30 (Northstar Rx LLC), LARIN FE 1/20 (Northstar Rx LLC), LOESTRIN (Teva Women's Health LLC), LUIZZA 1.5/30 (Xiromed LLC), LUIZZA 1/20 (Xiromed), MELODETTA 24 FE (Amneal Pharmaceuticals NY LLC), MICROGESTIN 1.5/30 (Dr. Reddy's Laboratories), MICROGESTIN 1.5/30 (Mayne Pharma), MICROGESTIN 1/20 (Dr.Reddy's Laboratories), MICROGESTIN 1/20 (Mayne Pharma), MICROGESTIN 24 FE (Mayne Pharma), MICROGESTIN FE 1.5/30 (Dr. Reddy's Laboratories), MICROGESTIN FE 1.5/30 (Mayne Pharma), MICROGESTIN FE 1.5/30 (Proficient Rx LP), MICROGESTIN FE 1/20 (Dr. Reddy's Laboratories), MICROGESTIN FE 1/20 (Mayne Pharma), NECON (Dr. Reddy's Laboratories), NECON (Mayne Pharma), NEXESTA FE (Aurobindo Pharma Limited), NORETHINDRONE ACETATE AND ETHINYL ESTRADIOL (A-S Medication Solutions), NORETHINDRONE ACETATE AND ETHINYL ESTRADIOL (Glenmark Pharmaceuticals), NORETHINDRONE ACETATE AND ETHINYL ESTRADIOL (Glenmark Pharmaceuticals), NORETHINDRONE ACETATE AND ETHINYL ESTRADIOL (Mylan Pharmaceuticals), NORETHINDRONE ACETATE AND ETHINYL ESTRADIOL (Mylan Pharmaceuticals), NORETHINDRONE ACETATE AND ETHINYL ESTRADIOL (Mylan Pharmaceuticals), NORETHINDRONE ACETATE AND ETHINYL ESTRADIOL (Xiromed), NORETHINDRONE ACETATE AND ETHINYL ESTRADIOL AND FERROUS FUMARATE (Amneal Pharmaceuticals NY LLC), NORETHINDRONE ACETATE AND ETHINYL ESTRADIOL AND FERROUS FUMARATE (Glenmark Pharmaceuticals), NORETHINDRONE ACETATE AND ETHINYL ESTRADIOL AND FERROUS FUMARATE (Mylan Pharmaceuticals), NORETHINDRONE ACETATE AND ETHINYL ESTRADIOL, AND FERROUS FUMARATE (Amneal Pharmaceuticals LLC), NORETHINDRONE AND ETHINYL ESTRADIOL (Apotex Corp.), NORETHINDRONE AND ETHINYL ESTRADIOL (Glenmark Pharmaceuticals), NORETHINDRONE AND ETHINYL ESTRADIOL (Naari Pte Limited), NORETHINDRONE AND ETHINYL ESTRADIOL AND FERROUS FUMARATE (Mylan Pharmaceuticals), NORETHINDRONE AND ETHINYL ESTRADIOL AND FERROUS FUMARATE (Naari Pte Limited), NORTREL (A-S Medication Solutions), NORTREL (Teva Pharmaceuticals USA), NORTREL 7/7/7 (Proficient Rx LP), NORTREL 7/7/7 (Teva Pharmaceuticals USA), NYLIA 1/35 (Aurobindo Pharma Limited), NYLIA 7/7/7 (A-S Medication Solutions), NYLIA 7/7/7 (Aurobindo Pharma Limited), OSHIH (Aurobindo Pharma Limited), PHILITH (Northstar Rx LLC), RHUZDAH (Aurobindo Pharma Limited), TARINA 24 FE (Afaxys Pharma), TARINA FE 1/20 EQ (Afaxys Pharma), TILIA FE (Dr. Reddy's Laboratories), TILIA FE (Mayne Pharma), TRI-LEGEST FE (Teva Pharmaceuticals USA), VYFEMLA (Lupin Pharmaceuticals), WERA (Northstar Rx LLC), WYMZYA FE (Lupin Pharmaceuticals), XARAH FE (Xiromed LLC), XELRIA FE (Xiromed LLC), ZENCHENT FE (Amneal Pharmaceuticals NY LLC)

## Classification
Anatomical Therapeutic Chemical (ATC) classification > G GENITO URINARY SYSTEM AND SEX HORMONES > G03 SEX HORMONES AND MODULATORS OF THE GENITAL SYSTEM > G03A HORMONAL CONTRACEPTIVES FOR SYSTEMIC USE > G03AA Progestogens and estrogens, fixed combinations > G03AA05 Norethisterone and ethinylestradiol
Anatomical Therapeutic Chemical (ATC) classification > G GENITO URINARY SYSTEM AND SEX HORMONES > G03 SEX HORMONES AND MODULATORS OF THE GENITAL SYSTEM > G03A HORMONAL CONTRACEPTIVES FOR SYSTEMIC USE > G03AB Progestogens and estrogens, sequential preparations > G03AB04 Norethisterone and ethinylestradiol
Anatomical Therapeutic Chemical (ATC) classification > G GENITO URINARY SYSTEM AND SEX HORMONES > G03 SEX HORMONES AND MODULATORS OF THE GENITAL SYSTEM > G03F PROGESTOGENS AND ESTROGENS IN COMBINATION > G03FA Progestogens and estrogens, fixed combinations > G03FA01 Norethisterone and estrogen
Anatomical Therapeutic Chemical (ATC) classification > G GENITO URINARY SYSTEM AND SEX HORMONES > G03 SEX HORMONES AND MODULATORS OF THE GENITAL SYSTEM > G03F PROGESTOGENS AND ESTROGENS IN COMBINATION > G03FB Progestogens and estrogens, sequential preparations > G03FB05 Norethisterone and estrogen
USP drug classification > Contraceptives > Oral Contraceptives Combinations > Ethinyl Estradiol/ Norethindrone
Therapeutic category of drugs in Japan > 2  Agents affecting individual organs > 24  Hormones > 248  Mixed hormone preparations > 2482  Estrogens and progestins
Therapeutic category of drugs in Japan > 2  Agents affecting individual organs > 25  Urogenital and anal organ agents > 254  Contraceptives > 2549  Others
Drug groups > Metabolizing enzyme substrate > DG01633  CYP3A/CYP3A4 substrate > DG02913  CYP3A4 substrate
Drug metabolizing enzymes and transporters [br08309.html] > Drug metabolizing enzymes

## Comment
Combination of estrogen and progestin
Ethinylestradiol is primarily metabolized by CYP3A4.
Therapeutic category: 2482 2549
ATC code: G03AA05 G03AB04 G03FA01 G03FB05
Product: D04483<JP/US>

## Cross-references
PubChem: 17398126
» Japanese version   » Back
